# MYB
Organism: Homo sapiens
Identifier: P10242
Protein name: Transcriptional activator Myb

Regulation collected from pathway and interaction resources:
- CREBBP (Histone lysine acetyltransferase CREBBP) activates MYB [BioGRID, HINT, HPRD, Lit-BM-17, SIGNOR, SPIKE, Wang; PMID 23980173, 11073948, 12196545, 14761981, 16055500, 16799563, 8654374, 18585056]
- EP300 (Histone acetyltransferase p300) activates MYB [BioGRID, HINT, HPRD, HPRD-phos, SPIKE, Wang; PMID 10656693, 15691758, 25740244, 29954426, 11585920, 19608861, 18585056]
- NLK (Serine/threonine-protein kinase NLK) inhibits (majority of sources) or activates MYB [HINT, HPRD, PhosphoPoint, PhosphoSite, SPIKE, Wang, phosphoELM; PMID 15082531, 16055500, 15308626, 12482967, 17145710]
- CSNK2A1 (Casein kinase II subunit alpha) inhibits MYB [HPRD, HPRD-phos, PhosphoNetworks, PhosphoPoint, PhosphoSite, SIGNOR, iPTMnet, phosphoELM; PMID 11313925, 7735324, 11522824]
- CSNK2A2 (Casein kinase II subunit alpha') acts on MYB [HPRD, NetworKIN, PhosphoPoint, PhosphoSite, phosphoELM; PMID 11313925, 17570479, 7735324]
- E2F1 (Transcription factor E2F1) activates MYB [ACSN, SPIKE, Wang; PMID 10567569, 8137237, 18319725]
- HIPK2 (Homeodomain-interacting protein kinase 2) acts on MYB [Cui2007, HINT, HPRD, Lit-BM-17, PhosphoPoint, SPIKE, Wang; PMID 15082531, 16055500, 17145710]
- UBE2I (SUMO-conjugating enzyme UBC9) activates MYB [BioGRID, HINT, HPRD, Lit-BM-17, SPIKE, Wang; PMID 11779867, 22910413, 16713569]
- MAPK1 (Mitogen-activated protein kinase 1) acts on MYB [HPRD, HPRD-phos, PhosphoPoint, PhosphoSite, SIGNOR, iPTMnet, phosphoELM; PMID 19651622, 8960373]
- MAPK3 (Mitogen-activated protein kinase 3) inhibits MYB [HPRD, PhosphoNetworks, PhosphoSite, SIGNOR, iPTMnet, phosphoELM; PMID 8960373, 8798443]
- FBXW7 (F-box/WD repeat-containing protein 7) activates MYB [HPRD, Wang; PMID 18765672]
- HIPK1 (Homeodomain-interacting protein kinase 1) inhibits MYB [SIGNOR; PMID 19646965]
- MAF (Transcription factor Maf) inhibits MYB [HPRD, Lit-BM-17, SIGNOR, Wang; PMID 9566892]
- MYB (Transcriptional activator Myb) activates MYB [SPIKE; PMID 1944282]
- NCL (Nucleolin) inhibits MYB [HPRD, SIGNOR; PMID 10660576]
- SPI1 (Transcription factor PU.1) acts on MYB [SPIKE; PMID 9292515]
- TRAF6 (TNF receptor-associated factor 6) inhibits MYB [InnateDB, SPIKE; PMID 18093978]
- Signalling regulators without a cited paper, each inhibits MYB: GATA1, MAZ, TP53, ZFPM1 [Wang]
- Signalling regulators without a cited paper, each activates MYB: JUN, JUND, PIAS3 [Wang]; NR5A1 [Cui2007, Wang]
- Signalling regulators without a cited paper, each acts on MYB: MAPK10, MAPK15, MAPK4, MAPK6, MAPK7, MAPK8, MAPK9 [HPRD, PhosphoSite, phosphoELM]; PRKACA [iPTMnet]
- E2F1 (Transcription factor E2F1) induces transcription of MYB [DoRothEA-A, GEREDB, PAZAR, RegNetwork, TFactS, TRED, TRRUST, DoRothEA confidence A; PMID 10567569, 15867358, 16299810, 7565760, 7929342, 8137237]
- MYB (Transcriptional activator Myb) induces transcription of MYB [ExTRI, FANTOM4, HTRI, HTRIdb, NTNU.Curated, ReMap, RegNetwork, TRED, TRRUST, DoRothEA confidence A; PMID 10815807, 11080802, 1511186, 1944282, 7655015]
- JUN (Transcription factor Jun) induces transcription of MYB [ExTRI, FANTOM4, GEREDB, RegNetwork, TFactS, TRED, TRRD, TRRUST, DoRothEA confidence A; PMID 12475180, 1527086, 8670250]
- JUND (Transcription factor JunD) activates (majority of sources) or inhibits MYB [ENCODE-distal, ExTRI, FANTOM4, GEREDB, NTNU.Curated, TRRUST, DoRothEA confidence A; PMID 1527086, 18071306, 22493372]
- ETS1 (Protein C-ets-1) induces transcription of MYB [DoRothEA-A, FANTOM4, HTRI, HTRIdb, PAZAR, RegNetwork, TRED, TRRUST, DoRothEA confidence A; PMID 7848925, 8999884]
- FOS (Protein c-Fos) induces transcription of MYB [ExTRI, GEREDB, NTNU.Curated, PAZAR, DoRothEA confidence D; PMID 3194397, 3462732]
- MZF1 (Myeloid zinc finger 1) induces transcription of MYB [DoRothEA-A, FANTOM4, PAZAR, DoRothEA confidence A; PMID 10567569, 7565760]
- SPI1 (Transcription factor PU.1) represses transcription of MYB [DoRothEA-A, ExTRI, GEREDB, PAZAR, RegNetwork, TFactS, TRED, DoRothEA confidence A; PMID 12027437, 9292515]
- ARID5B (AT-rich interactive domain-containing protein 5B) induces transcription of MYB [SIGNOR; PMID 29326336]
- BCL3 (B-cell lymphoma 3 protein) induces transcription of MYB [TRRUST; PMID 9694711]
- CREB1 (Cyclic AMP-responsive element-binding protein 1) induces transcription of MYB [ExTRI, NTNU.Curated; PMID 10397175]
- EGR1 (Early growth response protein 1) represses transcription of MYB [DoRothEA-A, ExTRI, HTRI, HTRIdb, NTNU.Curated, PAZAR, ReMap, RegNetwork, TFactS, TRED, TRRUST, DoRothEA confidence A; PMID 7559553]
- ESR1 (Estrogen receptor) induces transcription of MYB [DoRothEA-A, HTRIdb, PAZAR, ReMap, RegNetwork, TRED, DoRothEA confidence A; PMID 18414489]
- ETV3 (ETS translocation variant 3) represses transcription of MYB [GOA; PMID 12007404]
- FOSL2 (Fos-related antigen 2) induces transcription of MYB [ENCODE-distal, TRRUST, DoRothEA confidence D; PMID 22493372]
- FOXP3 (Forkhead box protein P3) regulates transcription of MYB [HTRIdb; PMID 20554955]
- GATA1 (Erythroid transcription factor) induces transcription of MYB [ARACNe-GTEx, ExTRI, NTNU.Curated, ReMap, DoRothEA confidence C; PMID 12673198]
- IRF1 (Interferon regulatory factor 1) represses transcription of MYB [ExTRI, GEREDB, TRRUST, DoRothEA confidence D; PMID 10739671]
- MAZ (Myc-associated zinc finger protein) represses transcription of MYB [ExTRI, NTNU.Curated; PMID 18252774]
- MYBL2 (Myb-related protein B) induces transcription of MYB [DoRothEA-A, FANTOM4, HTRI, HTRIdb, DoRothEA confidence A; PMID 7655015]
- NFKB1 (Nuclear factor NF-kappa-B p105 subunit) induces transcription of MYB [KEGG, ReMap, RegNetwork, TFactS, TRED, DoRothEA confidence A; PMID 10602492]
- RELB (Transcription factor RelB) induces transcription of MYB [TFactS; PMID 10602492]
- SATB1 (DNA-binding protein SATB1) represses transcription of MYB [SIGNOR; PMID 17343824]
- SP1 (Transcription factor Sp1) induces transcription of MYB [ExTRI, HTRI, HTRIdb, NTNU.Curated, DoRothEA confidence D; PMID 7559553]
- STAT3 (Signal transducer and activator of transcription 3) represses transcription of MYB [NTNU.Curated; PMID 9325164]
- TAF1 (Transcription initiation factor TFIID subunit 1) induces transcription of MYB [ExTRI, NTNU.Curated; PMID 12771944]
- TAL1 (T-cell acute lymphocytic leukemia protein 1) induces transcription of MYB [ExTRI, PAZAR, TRRUST, DoRothEA confidence A; PMID 22897851]
- TWIST1 (Twist-related protein 1) represses transcription of MYB [SIGNOR, TRRUST, DoRothEA confidence D; PMID 19051271]
- TWIST2 (Twist-related protein 2) represses transcription of MYB [SIGNOR, TRRUST, DoRothEA confidence D; PMID 19051271]
- WT1 (Wilms tumor protein) represses transcription of MYB [DoRothEA-A, ExTRI, GEREDB, HTRI, HTRIdb, NTNU.Curated, RegNetwork, TRED, TRRUST, DoRothEA confidence A; PMID 7559553]
- ZBED1 (E3 SUMO-protein ligase ZBED1) induces transcription of MYB [ExTRI, NTNU.Curated; PMID 12384302]
- ZFHX3 (Zinc finger homeobox protein 3) represses transcription of MYB [TRRUST, DoRothEA confidence D; PMID 15750593]
- Transcription factors without a cited paper, each regulates transcription of MYB: RELA [JASPAR, KEGG, DoRothEA confidence C]; TFAP2A [ReMap, RegNetwork, TRED, DoRothEA confidence B]
- hsa-miR-150 targets the mRNA of MYB [miRTarBase, miRecords, ncRDeathDB; PMID 18539114, 18667440, 18814950, 20603081, 22025269, 23521217, 23604034, 24086639, 24438945, 24613688, 31570789, 25522282]
- hsa-miR-15a-5p targets the mRNA of MYB [miR2Disease, miRTarBase, miRecords; PMID 18818396, 21205891, 28337280]
- hsa-miR-103a-3p targets the mRNA of MYB [miRTarBase; PMID 25530421, 27888798]
- hsa-miR-150-3p targets the mRNA of MYB [ncRDeathDB; PMID 22025269, 25522282]
- hsa-miR-424-5p targets the mRNA of MYB [miRTarBase; PMID 21062812, 24675898]
- hsa-miR-105 targets the mRNA of MYB [miRTarBase; PMID 24446170]
- hsa-miR-106a targets the mRNA of MYB [miRTarBase; PMID 26265888]
- hsa-miR-107 targets the mRNA of MYB [miRTarBase; PMID 18818396]
- hsa-miR-143 targets the mRNA of MYB [ncRDeathDB; PMID 25616133]
- hsa-miR-143* targets the mRNA of MYB [ncRDeathDB; PMID 25616133]
- hsa-miR-155-5p targets the mRNA of MYB [miRTarBase; PMID 21062812]
- hsa-miR-16 targets the mRNA of MYB [miRTarBase; PMID 21205891]
- hsa-miR-187-5p targets the mRNA of MYB [miRTarBase; PMID 35096852]
- hsa-miR-193b-3p targets the mRNA of MYB [miRTarBase; PMID 25231743]
- hsa-miR-195-5p targets the mRNA of MYB [miRTarBase; PMID 24486218]
- hsa-miR-200a-3p targets the mRNA of MYB [miRTarBase; PMID 22101269]
- hsa-miR-200b-3p targets the mRNA of MYB [miRTarBase; PMID 22101269]
- hsa-miR-200c targets the mRNA of MYB [miRTarBase; PMID 22101269]
- hsa-miR-200c-5p targets the mRNA of MYB [miRTarBase; PMID 37807322]
- hsa-miR-34a targets the mRNA of MYB [miRTarBase, miRecords; PMID 19584398]
- hsa-miR-429 targets the mRNA of MYB [miRTarBase; PMID 22101269]
- Small molecules without a cited paper, each acts on MYB: 31703, 3385, 36314 [CancerDrugsDB]
- Phosphorylation at Ser11 by CSNK2A2 [HPRD, KEA, PhosphoSite, phosphoELM; PMID 11313925, 17570479, 7735324]; CSNK2A1 [HPRD, KEA, PhosphoNetworks, PhosphoSite, SIGNOR, phosphoELM; PMID 11313925, 7735324]
- Phosphorylation at Ser12 by CSNK2A1 [HPRD, KEA, PhosphoNetworks, PhosphoSite, SIGNOR, phosphoELM; PMID 11313925, 7735324]; CSNK2A2 [HPRD, KEA, PhosphoSite, phosphoELM; PMID 11313925, 7735324]
- Acetylation at Lys471 by EP300 [HPRD; PMID 10656693, 19608861]
- Acetylation at Lys480 by EP300 [HPRD; PMID 10656693, 19608861]
- Acetylation at Lys485 by EP300 [HPRD; PMID 10656693]
- Phosphorylation at Ser532 by MAPK3 [KEA, PhosphoNetworks, PhosphoSite, SIGNOR, phosphoELM; PMID 8960373, 8798443]; MAPK1 [HPRD, KEA, SIGNOR; PMID 19651622, 8960373]
- Phosphorylation at Ser653 by MAPK3 [HPRD, PhosphoSite, phosphoELM]; MAPK1 [HPRD, PhosphoSite, phosphoELM]; MAPK6 [HPRD, PhosphoSite, phosphoELM]; MAPK4 [HPRD, PhosphoSite, phosphoELM]; MAPK7 [HPRD, PhosphoSite, phosphoELM]; MAPK15 [HPRD, PhosphoSite, phosphoELM]; MAPK8 [HPRD, PhosphoSite, phosphoELM]; MAPK9 [HPRD, PhosphoSite, phosphoELM]; MAPK10 [HPRD, PhosphoSite, phosphoELM]; NLK [HPRD, PhosphoSite, phosphoELM]
- Binding partners, no direction known: LEF1 [InnateDB, Wang; PMID 21795403]; NCOR1 [HINT, Lit-BM-17, Wang; PMID 14761981, 20195357]; PAX5 [HPRD, Wang; PMID 11781241]; SND1 [HPRD, Lit-BM-17, Wang; PMID 8756344, 9809063]

Intercellular roles and location: intracellular
NetPath pathways: Prolactin